EC 2.4.1.25: 4-alpha-glucanotransferase (BRENDA) (part 1 of 9)
Reaction: Transfers a segment of a (1->4)-alpha-D-glucan to a new position in an acceptor, which may be glucose or a (1->4)-alpha-D-glucan
Synonyms: (1->4)-alpha-D-glucan:(1->4)-alpha-D-glucan 4-alpha-D-glycosyltransferase, 4-alpha-glucanotransferase, 4-alpha-GTase, 4alphaGT, 4alphaGTase, AgtA, AgtB, alpha-1,4-transferase, alpha-amylase-like transglycosylase, alpha-glucanotransferase, alphaGT, alphaGTase, AMase, amylmaltase, amylomaltase, At2g40840, CGTase, D-enzyme, debranching enzyme, debranching enzyme maltodextrin glycosyltransferase, dextrin glycosyltransferase, dextrin glycosyltransferase,, dextrin transglycosylase, disproportionating enzyme, DPE1, DPE2, EC 2.4.1.3, GDE, GH77 amylomaltase, glycogen debranching enzyme, GTase, MalQ, maltodextrin glycosyltransferase, More, MQ-01, oligo-1,4-1,4-glucantransferase, PyAMase, TAalphaGT, TAalphaGTase, TLGT, TmalphaGT, TreX, TS alpha GTase, TSalphaGT
KEGG pathways: Biosynthesis of secondary metabolites; Starch and sucrose metabolism
BRENDA pathways: glycogen biosynthesis; glycogen metabolism; starch degradation
MetaCyc pathways: glycogen biosynthesis I (from ADP-D-Glucose); glycogen degradation I; glycogen degradation II; starch degradation II; starch degradation V; sucrose biosynthesis II; trehalose biosynthesis V

Protein in Corynebacterium glutamicum: studied in [Srisimarat 2012, Nimpiboon 2016a, Vongpichayapaiboon 2016, Nimpiboon 2016b, Tumhom 2017, Suriyakul Na Ayudhaya 2016]; Cgl2297 (Q8NNA7) [Srisimarat 2013, Rachadech 2015, Tumhom 2018, Joo 2016, Marecek 2021, Leoni 2021, Ngawiset 2023, Krusong 2022]
Reaction and mechanism in Corynebacterium glutamicum: Transfers a segment of a (1->4)-alpha-D-glucan to a new position in an acceptor, which may be glucose or a (1->4)-alpha-D-glucan (reactions catalyzed by 4alpha-GTases: disproportionation, transglycosylation, and cyclization, overview) [Leoni 2021]
Substrates and products in Corynebacterium glutamicum: maltotriose -> maltooligosaccharides [Srisimarat 2012]; maltose + maltose -> maltooligosaccharides [Rachadech 2015]; maltotriose + maltotriose -> maltooligosaccharides [Rachadech 2015]; pea starch + glycosyl acceptor -> cycloamylose + ? [Rachadech 2015]; potato starch + glycosyl acceptor -> ? [Rachadech 2015]; maltoheptaose + maltoheptaose -> ? [Nimpiboon 2016a]; maltohexaose + maltohexaose -> maltooligosaccharide [Nimpiboon 2016a]; maltopentaose + maltopentaose -> maltooligosaccharides [Nimpiboon 2016a]; maltose + maltose -> ? (worst substrate) [Nimpiboon 2016a]; maltotetraose + maltotetraose -> maltooligosaccharides [Nimpiboon 2016a]; maltotriose + maltotriose -> maltooligosaccharides (most efficient substrate) [Nimpiboon 2016a]; pea starch + glycosyl acceptor -> ? [Nimpiboon 2016a]; soluble potato starch + glycosyl acceptor -> ? [Nimpiboon 2016a]; corn starch + glycosyl acceptor -> large-ring cyclodextrins [Vongpichayapaiboon 2016]; glutinous-rice starch + glycosyl acceptor -> large-ring cyclodextrins [Vongpichayapaiboon 2016]; pea starch + glycosyl acceptor -> large-ring cyclodextrins [Vongpichayapaiboon 2016, Tumhom 2018]; potato starch + maltose -> large-ring cyclodextrins [Vongpichayapaiboon 2016]; rice starch + glycosyl acceptor -> large-ring cyclodextrins [Vongpichayapaiboon 2016]; tapioca starch + glycosyl acceptor -> large-ring cyclodextrins [Vongpichayapaiboon 2016]; maltotriose + glycosyl acceptor -> maltose + D-glucose + maltooligosaccharides (the wild type enzyme prefers maltotriose for disproportionation reaction) [Tumhom 2018]; maltohexaose + glycosyl acceptor -> maltose + D-glucose + maltooligosaccharides [Nimpiboon 2016b, Tumhom 2017]; maltopentaose + glycosyl acceptor -> maltose + D-glucose + maltooligosaccharides [Nimpiboon 2016b, Tumhom 2017]; maltose + glycosyl acceptor -> ? (lowest activity) [Nimpiboon 2016b]; maltotetraose + glycosyl acceptor -> maltose + D-glucose + maltooligosaccharides (second best substrate) [Nimpiboon 2016b, Tumhom 2017]; maltotriose + glycosyl acceptor -> maltose + D-glucose + maltooligosaccharides (best substrate) [Nimpiboon 2016b, Tumhom 2017]; pea starch + glycosyl acceptor -> large ring-cyclodextrins 23-26 [Nimpiboon 2016b]; maltoheptaose + glycosyl acceptor -> maltose + D-glucose + maltooligosaccharides (worst substrate) [Tumhom 2017]; pea starch + glycosyl acceptor -> large ring-cyclodextrins 29-33 [Tumhom 2017]; cassava starch + glycosyl acceptor -> ? [Suriyakul Na Ayudhaya 2016]
Substrates and products in Corynebacterium glutamicum: soluble potato starch + maltose -> ? [Suriyakul Na Ayudhaya 2016]; maltose, maltotriose, maltotetraose, and beta-cyclodextrin substrate binding enzyme structures, analysis and docking, overview [Marecek 2021]; amylomaltases (4-alpha-glucanotransferases) are enzymes which can perform a double-step catalytic process, resulting in a transglycosylation reaction. They hydrolyse glucosidic bonds of alpha-1,4'-D-glucans and transfer the glucan portion with the newly available anomeric carbon to the 4'-position of an alpha-1,4'-D-glucan acceptor. The intramolecular reaction produces a cyclic alpha-1,4'-glucan [Leoni 2021]; the enzyme performs starch transglycosylation, starch degradation, disproportionation, hydrolysis, cyclization and coupling activities. The substrate specificity of wild-type and mutant enzymes for disproportionation activity is determined with malto-oligosaccharides (maltose (G2) to maltoheptaose (G7)), overview. The reaction products are analyzed by high-performance anion-exchange chromatography-pulsed amperometric detection (HPAEC-PAD) [Ngawiset 2023]; starch + maltoheptaose -> ? [Ngawiset 2023]; starch + maltohexaose -> ? [Ngawiset 2023]; starch + maltopentaose -> ? [Ngawiset 2023]; starch + maltose -> ? [Ngawiset 2023]; starch + maltotetraose -> ? [Ngawiset 2023]; starch + maltotriose -> ? [Ngawiset 2023]; the enzyme produces oligosaccharides with degree of polymerization (DP) of DP19-DP50 from pea starch and of DP22-DP54 from tapioka starch [Krusong 2022]
Inhibitors (-) in Corynebacterium glutamicum: N-bromosuccinimide (51.2% residual activity at 0.1 mM) [Rachadech 2015]
KM in Corynebacterium glutamicum: 12.9 mM for maltotriose (mutant Y172A, pH 6.0, 30°C) [Srisimarat 2012]; 19.6 mM for maltotriose (wild-type, pH 6.0, 30°C) [Srisimarat 2012]; 16.9 mM for maltotriose (wild type enzyme, at pH 6.0 and 30°C) [Tumhom 2018]; 35.1 mM for maltotriose (mutant enzyme H461S, at pH 6.0 and 30°C) [Tumhom 2018]; 35.7 mM for maltotriose (mutant enzyme H461A, at pH 6.0 and 30°C) [Tumhom 2018]; 36.2 mM for maltotriose (mutant enzyme H461W, at pH 6.0 and 30°C) [Tumhom 2018]; 37.2 mM for maltotriose (mutant enzyme H461D, at pH 6.0 and 30°C) [Tumhom 2018]; 37.4 mM for maltotriose (mutant enzyme H461R, at pH 6.0 and 30°C) [Tumhom 2018]; 14.5 mM for maltotriose (mutant enzyme N287Y, at pH 6.0 and 30°C) [Nimpiboon 2016b]; 15.4 mM for maltopentaose (mutant enzyme N287Y, at pH 6.0 and 30°C) [Nimpiboon 2016b]; 15.5 mM for maltotriose (wild type enzyme, at pH 6.0 and 30°C) [Nimpiboon 2016b]; 18.6 mM for maltopentaose (wild type enzyme, at pH 6.0 and 30°C) [Nimpiboon 2016b]; 15.7 mM for maltotriose (mutant enzyme Y418A, at pH 6.0 and 30°C) [Tumhom 2017]; 16.3 mM for maltotriose (mutant enzyme Y418D, at pH 6.0 and 30°C) [Tumhom 2017]; 17.2 mM for maltotriose (wild type enzyme, at pH 6.0 and 30°C) [Tumhom 2017]; 18 mM for maltotriose (mutant enzyme Y418S, at pH 6.0 and 30°C) [Tumhom 2017]; 18.2 mM for maltotriose (mutant enzyme Y418F, at pH 6.0 and 30°C) [Tumhom 2017]; 19.5 mM for maltotriose (mutant enzyme Y418R, at pH 6.0 and 30°C) [Tumhom 2017]; 20.4 mM for maltotriose (mutant enzyme Y418W, at pH 6.0 and 30°C) [Tumhom 2017]; Michaelis-Menten kinetic analysis [Ngawiset 2023]; 0.0718 mM for starch (pH 6.0, 30°C, starch transglycosylation, recombinant mutant G417F) [Ngawiset 2023]; 0.0741 mM for starch (pH 6.0, 30°C, starch transglycosylation, recombinant mutant P228Y) [Ngawiset 2023]; 0.0822 mM for starch (pH 6.0, 30°C, starch transglycosylation, recombinant wild-type enzyme) [Ngawiset 2023]; 0.14 mM for starch (pH 6.0, 30°C, starch transglycosylation, recombinant mutant Y23A) [Ngawiset 2023]; 0.186 mM for starch (pH 6.0, 30°C, starch transglycosylation, recombinant mutant E231Y) [Ngawiset 2023]; 12.27 mM for starch (pH 6.0, 30°C, disproportionation activity, recombinant mutant Y23A) [Ngawiset 2023]; 15.4 mM for starch (pH 6.0, 30°C, disproportionation activity, recombinant mutant E231Y) [Ngawiset 2023]; 18.1 mM for starch (pH 6.0, 30°C, disproportionation activity, recombinant wild-type enzyme) [Ngawiset 2023]; 19.7 mM for starch (pH 6.0, 30°C, disproportionation activity, recombinant mutant P228Y) [Ngawiset 2023]
KM in Corynebacterium glutamicum: 22.9 mM for starch (pH 6.0, 30°C, disproportionation activity, recombinant mutant G417F) [Ngawiset 2023]
kcat in Corynebacterium glutamicum: 0.036 s-1 for maltotriose (mutant Y172A, pH 6.0, 30°C) [Srisimarat 2012]; 0.157 s-1 for maltotriose (wild-type, pH 6.0, 30°C) [Srisimarat 2012]; 120.8 s-1 for maltotriose (mutant enzyme H461W, at pH 6.0 and 30°C) [Tumhom 2018]; 121.2 s-1 for maltotriose (mutant enzyme H461A, at pH 6.0 and 30°C) [Tumhom 2018]; 122 s-1 for maltotriose (mutant enzyme H461R, at pH 6.0 and 30°C) [Tumhom 2018]; 136 s-1 for maltotriose (mutant enzyme H461S, at pH 6.0 and 30°C) [Tumhom 2018]; 143.7 s-1 for maltotriose (mutant enzyme H461D, at pH 6.0 and 30°C) [Tumhom 2018]; 3033 s-1 for maltotriose (wild type enzyme, at pH 6.0 and 30°C) [Tumhom 2018]; 0.025 s-1 for maltopentaose (mutant enzyme N287Y, at pH 6.0 and 30°C) [Nimpiboon 2016b]; 0.033 s-1 for maltotriose (mutant enzyme N287Y, at pH 6.0 and 30°C) [Nimpiboon 2016b]; 4.8 s-1 for maltopentaose (wild type enzyme, at pH 6.0 and 30°C) [Nimpiboon 2016b]; 10.4 s-1 for maltotriose (wild type enzyme, at pH 6.0 and 30°C) [Nimpiboon 2016b]; 258 s-1 for maltotriose (mutant enzyme Y418R, at pH 6.0 and 30°C) [Tumhom 2017]; 403 s-1 for maltotriose (mutant enzyme Y418W, at pH 6.0 and 30°C) [Tumhom 2017]; 1833 s-1 for maltotriose (mutant enzyme Y418S, at pH 6.0 and 30°C) [Tumhom 2017]; 1867 s-1 for maltotriose (mutant enzyme Y418D, at pH 6.0 and 30°C) [Tumhom 2017]; 1967 s-1 for maltotriose (mutant enzyme Y418A, at pH 6.0 and 30°C) [Tumhom 2017]; 2667 s-1 for maltotriose (mutant enzyme Y418F, at pH 6.0 and 30°C) [Tumhom 2017]; 2800 s-1 for maltotriose (wild type enzyme, at pH 6.0 and 30°C) [Tumhom 2017]; 0.000755 s-1 for starch (pH 6.0, 30°C, cyclization activity, recombinant mutant G417F) [Ngawiset 2023]; 0.00157 s-1 for starch (pH 6.0, 30°C, cyclization activity, recombinant mutant Y23A) [Ngawiset 2023]; 0.00228 s-1 for starch (pH 6.0, 30°C, cyclization activity, recombinant mutant P228Y) [Ngawiset 2023]; 0.00277 s-1 for starch (pH 6.0, 30°C, cyclization activity, recombinant wild-type enzyme) [Ngawiset 2023]; 0.00279 s-1 for starch (pH 6.0, 30°C, cyclization activity, recombinant mutant E231Y) [Ngawiset 2023]; 0.00545 s-1 for starch (pH 6.0, 30°C, starch transglycosylation, recombinant mutant G417F) [Ngawiset 2023]; 0.00625 s-1 for starch (pH 6.0, 30°C, starch transglycosylation, recombinant mutant Y23A) [Ngawiset 2023]; 0.0073 s-1 for starch (pH 6.0, 30°C, starch transglycosylation, recombinant wild-type enzyme) [Ngawiset 2023]; 0.0073 s-1 for starch (pH 6.0, 30°C, starch transglycosylation, recombinant mutant P228Y) [Ngawiset 2023]
kcat in Corynebacterium glutamicum: 0.017 s-1 for starch (pH 6.0, 30°C, starch transglycosylation, recombinant mutant E231Y) [Ngawiset 2023]; 43.83 s-1 for starch (pH 6.0, 30°C, disproportionation activity, recombinant mutant P228Y) [Ngawiset 2023]; 103 s-1 for starch (pH 6.0, 30°C, disproportionation activity, recombinant wild-type enzyme) [Ngawiset 2023]; 110.8 s-1 for starch (pH 6.0, 30°C, disproportionation activity, recombinant mutant Y23A) [Ngawiset 2023]; 111.3 s-1 for starch (pH 6.0, 30°C, disproportionation activity, recombinant mutant E231Y) [Ngawiset 2023]; 139.5 s-1 for starch (pH 6.0, 30°C, disproportionation activity, recombinant mutant G417F) [Ngawiset 2023]
kcat/KM in Corynebacterium glutamicum: 0.0028 mM-1 s-1 for maltotriose (mutant Y172A, pH 6.0, 30°C) [Srisimarat 2012]; 0.0078 mM-1 s-1 for maltotriose (wild-type, pH 6.0, 30°C) [Srisimarat 2012]; 3.2 mM-1 s-1 for maltotriose (mutant enzyme H461R, at pH 6.0 and 30°C) [Tumhom 2018]; 3.3 mM-1 s-1 for maltotriose (mutant enzyme H461W, at pH 6.0 and 30°C) [Tumhom 2018]; 3.5 mM-1 s-1 for maltotriose (mutant enzyme H461A, at pH 6.0 and 30°C) [Tumhom 2018]; 3.7 mM-1 s-1 for maltotriose (mutant enzyme H461D, at pH 6.0 and 30°C) [Tumhom 2018]; 3.8 mM-1 s-1 for maltotriose (mutant enzyme H461S, at pH 6.0 and 30°C) [Tumhom 2018]; 180 mM-1 s-1 for maltotriose (wild type enzyme, at pH 6.0 and 30°C) [Tumhom 2018]; 0.0017 mM-1 s-1 for maltopentaose (mutant enzyme N287Y, at pH 6.0 and 30°C) [Nimpiboon 2016b]; 0.0023 mM-1 s-1 for maltotriose (mutant enzyme N287Y, at pH 6.0 and 30°C) [Nimpiboon 2016b]; 0.26 mM-1 s-1 for maltopentaose (wild type enzyme, at pH 6.0 and 30°C) [Nimpiboon 2016b]; 0.68 mM-1 s-1 for maltotriose (wild type enzyme, at pH 6.0 and 30°C) [Nimpiboon 2016b]; 13.3 mM-1 s-1 for maltotriose (mutant enzyme Y418R, at pH 6.0 and 30°C) [Tumhom 2017]; 19.7 mM-1 s-1 for maltotriose (mutant enzyme Y418W, at pH 6.0 and 30°C) [Tumhom 2017]; 101.8 mM-1 s-1 for maltotriose (mutant enzyme Y418S, at pH 6.0 and 30°C) [Tumhom 2017]; 115 mM-1 s-1 for maltotriose (mutant enzyme Y418D, at pH 6.0 and 30°C) [Tumhom 2017]; 125.3 mM-1 s-1 for maltotriose (mutant enzyme Y418A, at pH 6.0 and 30°C) [Tumhom 2017]; 146.7 mM-1 s-1 for maltotriose (mutant enzyme Y418F, at pH 6.0 and 30°C) [Tumhom 2017]; 163.3 mM-1 s-1 for maltotriose (wild type enzyme, at pH 6.0 and 30°C) [Tumhom 2017]; 0.0448 mM-1 s-1 for starch (pH 6.0, 30°C, starch transglycosylation, recombinant mutant Y23A) [Ngawiset 2023]; 0.0773 mM-1 s-1 for starch (pH 6.0, 30°C, starch transglycosylation, recombinant mutant G417F) [Ngawiset 2023]; 0.0957 mM-1 s-1 for starch (pH 6.0, 30°C, starch transglycosylation, recombinant wild-type enzyme) [Ngawiset 2023]; 0.0957 mM-1 s-1 for starch (pH 6.0, 30°C, starch transglycosylation, recombinant mutant E231Y) [Ngawiset 2023]; 0.099 mM-1 s-1 for starch (pH 6.0, 30°C, starch transglycosylation, recombinant mutant P228Y) [Ngawiset 2023]; 2.23 mM-1 s-1 for starch (pH 6.0, 30°C, disproportionation activity, recombinant mutant P228Y) [Ngawiset 2023]; 5.7 mM-1 s-1 for starch (pH 6.0, 30°C, disproportionation activity, recombinant wild-type enzyme) [Ngawiset 2023]; 6.09 mM-1 s-1 for starch (pH 6.0, 30°C, disproportionation activity, recombinant mutant G417F) [Ngawiset 2023]
kcat/KM in Corynebacterium glutamicum: 7.23 mM-1 s-1 for starch (pH 6.0, 30°C, disproportionation activity, recombinant mutant E231Y) [Ngawiset 2023]; 9.03 mM-1 s-1 for starch (pH 6.0, 30°C, disproportionation activity, recombinant mutant Y23A) [Ngawiset 2023]
Specific activity in Corynebacterium glutamicum: 6.2 µmol/min/mg (mutant Y172A, pH 6.0, 30°C) [Srisimarat 2012]; 21.8 µmol/min/mg (wild-type, pH 6.0, 30°C) [Srisimarat 2012]; 21.8-44.3 µmol/min/mg (pH 6.0, 30-45°C, disproportionation activity) [Krusong 2022]
Function in Corynebacterium glutamicum: evolution (the enzyme belongs to the glycoside hydrolase family 77, GH77. The N-terminal domains of G77 members may represent a distinct type of starch-binding domain and define a distinct CBM family, which is supported by studying docking of maltooligosaccharides to the N-terminal domain in amylomaltases, representing the four clusters of the phylogenetic tree, preliminary evolutionary distribution of all 100 GH77 amylomaltases into four groups, sequence comparisons, overview) [Marecek 2021]; the amylomaltase from Corynebacterium glutamicum, a bacterial GH77 member, possesses an N-terminal extension, that forms a distinct immunoglobulin-like fold domain, with unknown function. Molecular docking, overview [Marecek 2021]; physiological function (in general, GH77 4-alpha-glucanotransferases catalyse transfer of a glucan chain from one alpha-1,4-glucan to extend another alpha-1,4-glucan or produce a cyclic alpha-1,4-glucan from a single linear alpha-1,4-glucan chain. The enzyme is also known as amylomaltase in prokaryotes and as disproportionating enzyme in plants) [Marecek 2021]; evolution (the enzyme belongs to the glycoside hydrolase family 77, GH77. Comparisons of enzyme sequences, structure-function relationships, and different structure type groups, overview) [Leoni 2021]; metabolism (amylomaltases in prokaryotes are involved in glycogen degradation and maltose metabolism. Amylomaltase may be involved in the synthesis of trehalose) [Leoni 2021]; physiological function (amylomaltases (4-alpha-glucanotransferases) are enzymes which can perform a double-step catalytic process, resulting in a transglycosylation reaction. They hydrolyse glucosidic bonds of alpha-1,4'-D-glucans and transfer the glucan portion with the newly available anomeric carbon to the 4'-position of an alpha-1,4'-D-glucan acceptor. The intramolecular reaction produces a cyclic alpha-1,4'-glucan. Amylomaltase may be involved in the synthesis of trehalose in Corynebacterium glutamicum. The sugar is required by the bacterium to counteract osmotic stress and for the production of mycolic acids, important components of the cell envelope in Corynebacteriaceae) [Leoni 2021]; analysis of the functional amino acid positions of Corynebacterium glutamicum amylomaltase (CgAM) involved in LR-CD synthesis, overview. Molecular interactions analysis using the three-dimensional crystal structure of enzyme CgAM (PDB ID 5B68), computational analysis [Ngawiset 2023]; physiological function (enzyme amylomaltase has the ability to synthesize cyclic glucans, or large ring cyclodextrins (LR-CDs), with a degree of polymerization (DP) of more than eight through intramolecular transglycosylation reaction. The LR-CDs are highly soluble in water and relatively have a larger hydrophobic cavity compared to the small ring cyclodextrin) [Ngawiset 2023]
Function in Corynebacterium glutamicum: evolution (members of 4alphaGTases include amylomaltases from microorganisms and disproportionation enzymes (D-enzymes) from plants and algae, as well as the bacterial cyclodextrin glucanotransferases (CGTases, EC 2.4.1.19). 4alphaGTases belong to the glycoside hydrolase GH13, GH57, and GH77 families as classified by the CAZy database. Pyrobaculum aerophilum amylomaltase belongs to GH77) [Krusong 2022]; physiological function (4-alpha-glucanotransferases (4alphaGTases) catalyze a hydrolysis of an alpha-1,4-linkage and a transfer of a (1,4)-alpha-D-glucan to an acceptor. The intermolecular transglycosylation or disproportionation reaction results in longer chain linear oligosaccharides, while the intramolecular transglycosylation or cyclization reaction produces large-ring cyclodextrins (LR-CDs) or cycloamyloses (CAs), which is a dominant feature in this group. Large-ring cyclodextrin (LR-CD) or cycloamylose (CA) are cyclic (1,4)-alpha-D-glucan polymers consisting of nine or more glucose units, a higher degree of polymerization (DP) than well-known cyclodextrins (alpha-, beta-, and gamma-cyclodextrins (CDs) or CD6, CD7, and CD8). LR-CDs can be produced from starch or linear amylose by an enzymatic reaction of 4alphaGTases, especially the amylomaltases and D-enzymes) [Krusong 2022]
Localisation in Corynebacterium glutamicum: membrane (the enzyme contains a TIM barrel structure) [Marecek 2021]
Variants in Corynebacterium glutamicum: Y172A (mutant exhibits lower disproportionation, cyclization, and hydrolysis activities than the wild-type. The kcat/Km of the disproportionation reaction for the Y172A enzyme is 2.8fold lower than that of wild-type. The Y172A enzyme shows a product pattern different from that of wild-type at a long incubation time. The principal large-ring cyclodextrin products of the Y172A mutant are a cycloamylose mixture with a degree of polymerization of 28 or 29) [Srisimarat 2012]; W330A (inactive) [Rachadech 2015]; W425A (inactive) [Rachadech 2015]; W673A (inactive) [Rachadech 2015]; A406L (the mutant shows higher thermostability at 35-40°C, higher intermolecular transglucosylation activity with an upward shift in the optimum temperature and a slight increase in the optimum pH for disproportionation and cyclization reactions compared to the wild type enzyme. The mutant shows higher specific activities for starch transglucosylation (2.1fold) and disproportionation (1.4fold) than those of the wild type) [Nimpiboon 2016a]; A406V (the mutant shows higher thermostability at 50°C, higher intermolecular transglucosylation activity with an upward shift in the optimum temperature and a slight increase in the optimum pH for disproportionation and cyclization reactions compared to the wild type enzyme. The mutant shows higher specific activities for starch transglucosylation (2.8fold) and disproportionation (2.1fold) than those of the wild type) [Nimpiboon 2016a]; H461A (the mutation leads to a significant (8.6fold) decrease in transglucosylation activity compared to the wild type enzyme, while hydrolysis activity is barely affected. The mutant cannot produce large-ring cyclodextrins from maltotriose and prefers maltose over maltotriose as substrate) [Tumhom 2018]; H461D (the mutation leads to a significant (3.4fold) decrease in transglucosylation activity compared to the wild type enzyme, while hydrolysis activity is barely affected. The mutant cannot produce large-ring cyclodextrins from maltotriose and prefers maltose over maltotriose as substrate) [Tumhom 2018]; H461R (the mutation leads to a significant (6fold) decrease in transglucosylation activity compared to the wild type enzyme, while hydrolysis activity is barely affected. The mutant cannot produce large-ring cyclodextrins from maltotriose and prefers maltose over maltotriose as substrate) [Tumhom 2018]; H461S (the mutation leads to a significant (3.4fold) decrease in transglucosylation activity compared to the wild type enzyme, while hydrolysis activity is barely affected. The mutant cannot produce large-ring cyclodextrins from maltotriose and prefers maltose over maltotriose as substrate) [Tumhom 2018]
Variants in Corynebacterium glutamicum: H461W (the mutation leads to a significant (6fold) decrease in transglucosylation activity compared to the wild type enzyme, while hydrolysis activity is barely affected. The mutant cannot produce large-ring cyclodextrins from maltotriose and prefers maltose over maltotriose as substrate) [Tumhom 2018]; N287Y (the mutant shows a significant decrease in all transglucosylation activities including starch transglucosylation, disproportionation, cyclization and coupling compared to the wild type enzyme, while hydrolysis activity is not changed. The mutant shows an increase in thermostability and substrate preference for maltoheptaose in addition to maltotriose) [Nimpiboon 2016b]; Y418A (the mutant shows a significant decrease in starch transglucosylation, disproportionation and cyclization activities compared to the wild type enzyme. The mutant produces large ring-cyclodextrins 36-40 from pea starch) [Tumhom 2017]; Y418D (the mutant shows a significant decrease in starch transglucosylation, disproportionation and cyclization activities compared to the wild type enzyme. The mutant produces large ring-cyclodextrins 36-40 from pea starch) [Tumhom 2017]; Y418F (the mutant shows a significant decrease in starch transglucosylation, disproportionation and cyclization activities compared to the wild type enzyme. The mutant produces large ring-cyclodextrins 29-33 from pea starch) [Tumhom 2017]; Y418R (the mutant shows a significant decrease in starch transglucosylation, disproportionation and cyclization activities compared to the wild type enzyme. The mutant produces large ring-cyclodextrins 36-40 from pea starch) [Tumhom 2017]; Y418S (the mutant shows a significant decrease in starch transglucosylation, disproportionation and cyclization activities compared to the wild type enzyme. The mutant produces large ring-cyclodextrins 36-40 from pea starch) [Tumhom 2017]; Y418W (the mutant shows a significant decrease in starch transglucosylation, disproportionation and cyclization activities compared to the wild type enzyme. The mutant produces large ring-cyclodextrins 36-40 from pea starch) [Tumhom 2017]; A406V (site-directed mutagenesis, the mutant shows higher thermostability and gives higher amount of LR-CD products, in comparison to the wild-type enzyme) [Ngawiset 2023]; A413F (site-directed mutagenesis, the mutant produces larger LR-CDs from CD36-CD40 as compared to CD29 by the wild-type, but with low yield. The A413F mutation affects the enzyme activities: starch tranglycosylation, disproportionation and cyclization) [Ngawiset 2023]
Variants in Corynebacterium glutamicum: E231Y (site-directed mutagenesis, the E231Y mutant exhibits much higher kcat and Km values for starch transglycosylation, compared to that of the wild-type) [Ngawiset 2023]; G417F (site-directed mutagenesis, the mutant produces larger LR-CDs from CD36-CD40 as compared to CD29 by the wild-type, but with low yield. The G417F mutation hinders the enzyme's cyclization activity) [Ngawiset 2023]; generation of truncated mutant DELTA167 that exhibits no starch transglycosylation activity, indicating that the N-terminal domain of CgAM is necessary for enzyme activity. Mutants molecular dynamic simulations, overview. The wild-type enzyme exhibits cyclization specific activity at 0.0012 U/mg, while P228Y, E231Y and G417F mutants show the same level of specific activity at range 0.0007 0.0013 U/mg [Ngawiset 2023]; N287Y (site-directed mutagenesis, the mutant exhibits a higher thermostability, a changed LR-CD profile, and an increased substrate preference for maltoheptaose (G5) compared to wild-type) [Ngawiset 2023]; P228Y (site-directed mutagenesis, the mutant produces larger LR-CDs from CD36-CD40 as compared to CD29 by the wild-type. The P228Y mutation significantly lowers the kcat of disproportionation activity compared to wild-type) [Ngawiset 2023]; Y172A (site-directed mutagenesis, the mutation causes a shift of principal LR-CDs to the larger size products) [Ngawiset 2023]; Y23A (site-directed mutagenesis, the mutation affects the kinetic parameters of starch transglycosylation and cyclization) [Ngawiset 2023]
Subunits in Corynebacterium glutamicum: x * 81000, SDS-PAGE [Srisimarat 2012]; * 81000, SDS-PAGE [Srisimarat 2013]; x * 84000, SDS-PAGE [Tumhom 2018, Tumhom 2017]; monomer or dimer (the enzyme forms a dimer without NaCl and exists as a monomer in physiological concentration of NaCl) [Joo 2016]; the enzyme contains the domain N1, followed by the N-terminal domain (the potential novel SBD CBM family), the catalytic TIM-barrel domain A, and subdomains B1, B2 and B3, overview [Marecek 2021]
Molecular weight in Corynebacterium glutamicum: 81000 Da (x * 81000, SDS-PAGE) [Srisimarat 2012]; 81000 Da (* 81000, SDS-PAGE) [Srisimarat 2013]
pH optimum in Corynebacterium glutamicum: 6 [Srisimarat 2012, Nimpiboon 2016a, Nimpiboon 2016b]; 6-6.5 [Ngawiset 2023]; 6 (disproportionation and cyclization activity) [Krusong 2022]
pH range in Corynebacterium glutamicum: 5.5-9 [Vongpichayapaiboon 2016]
Temperature optimum in Corynebacterium glutamicum: 30 °C [Srisimarat 2012, Ngawiset 2023]; 45 °C [Nimpiboon 2016a]; 30 °C (optimum activity for cyclization activity) [Nimpiboon 2016b]; 45 °C (optimum activity for disproportionation reaction) [Nimpiboon 2016b]; 30-45 °C (disproportionation and cyclization activity) [Krusong 2022]
pH stability in Corynebacterium glutamicum: 5.5-9 (stable at 30°C) [Srisimarat 2012]
Thermal stability in Corynebacterium glutamicum: 50 °C (10 min, almost complete loss of activity) [Srisimarat 2012]; 35-40 °C (at short incubation time for 15 min at 40°C, the remaining activity of the wild type enzyme is 39.5%, whereas for 30 min incubation, the activity remained is 15.2%. At 35°C for a longer incubation time of 3 h, the remaining activity of the wild type enzyme is 45%) [Nimpiboon 2016a]; 35-45 °C (the specific activity remaining after 10 min at 35°C for the wild type enzyme is 49.3% while that for mutant enzyme N287Y is 91.4%. At 40°C, no activity of the wild type enzyme is left after 10 min but mutant N287Y shows 34.3% remaining activity. At 45°C, the wild type loses all activity after 10 min incubation time while 28.6% of the activity of mutant N287Y still remains) [Nimpiboon 2016b]
Crystal structure in Corynebacterium glutamicum: sitting drop vapor diffusion method, using 0.1 M bis-Tris pH 5.5 and 2.0 M ammonium sulfate [Srisimarat 2013]; hanging drop vapor diffusion method, using 2.0 M ammonium sulfate and 0.1 M bis-tris methane (pH 6.5) [Joo 2016]; crystal structure analysis, PDB ID 5B68 [Marecek 2021]; crystal structure analysis (PDB ID 5B68), structure comparisons, detailed overview [Leoni 2021]
Cloning in Corynebacterium glutamicum: expression in Escherichia coli [Srisimarat 2012]; expressed in Escherichia coli BL21(DE3) cells [Srisimarat 2013, Rachadech 2015, Nimpiboon 2016a, Vongpichayapaiboon 2016, Tumhom 2018, Tumhom 2017]; expressed in Escherichia coli BL21(DE3)-T1 cells [Joo 2016]; expressed in Escherichia coli [Suriyakul Na Ayudhaya 2016]; gene malQ, DNA and amino acid sequence determmination and analysis, phylogenetic analysis and tree [Marecek 2021]; recombinant expression of His-tagged wild-type and mutant enzymes in Escherichia coli strain BL21(DE3). Non-fusion and His-tagged wild-type CgAM show similar specific activity on starch transglycosylation [Ngawiset 2023]
Purification in Corynebacterium glutamicum: DEAE column chromatography and phenyl column chromatography [Srisimarat 2013]; HisTrap column chromatography [Rachadech 2015, Suriyakul Na Ayudhaya 2016]; HisTrap affinity column chromatography, and gel filtration [Nimpiboon 2016a]; HisTrap column chromatography, and gel filtration [Vongpichayapaiboon 2016]; HisTrap affinity column chromatography [Tumhom 2018, Nimpiboon 2016b]; Ni-NTA agarose column chromatography and Superdex S200 gel filtration [Joo 2016]
Application in Corynebacterium glutamicum: potential industrial application of amylomaltases from extremophilic Bacteria and Archaea, overview [Leoni 2021]; synthesis (starch modifications and synthesis of cycloamyloses (CAs) for applicative purposes, detailed overview) [Leoni 2021]; synthesis (amylomaltase can be used to synthesize large ring cyclodextrins (LR-CDs), applied as drug solubilizer, gene delivery vehicle and protein aggregation suppressor. The enzyme has the ability to synthesize highly sought cyclic glucans, or large ring cyclodextrins (LR-CDs), with a degree of polymerization (DP) of more than eight through intramolecular transglycosylation reaction. The LR-CDs are highly soluble in water and relatively have a larger hydrophobic cavity compared to the small ring cyclodextrin) [Ngawiset 2023]
Names used in Corynebacterium glutamicum: amylomaltase [Srisimarat 2013, Rachadech 2015, Nimpiboon 2016a, Vongpichayapaiboon 2016, Tumhom 2018, Nimpiboon 2016b, Tumhom 2017, Joo 2016, Suriyakul Na Ayudhaya 2016, Marecek 2021, Leoni 2021, Ngawiset 2023, Krusong 2022]; 4-alpha-glucanotransferase [Joo 2016]; GH77 [Joo 2016]; MalQ [Joo 2016, Marecek 2021, Leoni 2021, Ngawiset 2023, Krusong 2022]; alpha-1,4-glucanotransferase [Suriyakul Na Ayudhaya 2016]; GH77 amylomaltase [Marecek 2021, Ngawiset 2023]; 4alpha-GTase [Leoni 2021]; prokaryotic 4-alpha-glucanotransferase [Leoni 2021, Krusong 2022]; CgAM [Ngawiset 2023, Krusong 2022]; 4alphaGTase [Krusong 2022]

References:
[Srisimarat 2012] Srisimarat, W.; Kaulpiboon, J.; Krusong, K.; Zimmermann, W.; Pongsawasdi, P. Altered large-ring cyclodextrin product profile due to a mutation at Tyr-172 in the amylomaltase of Corynebacterium glutamicum (2012), Appl. Environ. Microbiol., 78, 7223-7228.
[Srisimarat 2013] Srisimarat, W.; Murakami, S.; Pongsawasdi, P.; Krusong, K. Crystallization and preliminary X-ray crystallographic analysis of the amylomaltase from Corynebacterium glutamicum (2013), Acta Crystallogr. Sect. F, 69, 1004-1006.
[Rachadech 2015] Rachadech, W.; Nimpiboon, P.; Naumthong, W.; Nakapong, S.; Krusong, K.; Pongsawasdi, P. Identification of essential tryptophan in amylomaltase from Corynebacterium glutamicum (2015), Int. J. Biol. Macromol., 76, 230-235.
[Nimpiboon 2016a] Nimpiboon, P.; Kaulpiboon, J.; Krusong, K.; Nakamura, S.; Kidokoro, S.; Pongsawasdi, P. Mutagenesis for improvement of activity and thermostability of amylomaltase from Corynebacterium glutamicum (2016), Int. J. Biol. Macromol., 86, 820-828.
[Vongpichayapaiboon 2016] Vongpichayapaiboon, T.; Pongsawasdi, P.; Krusong, K. Optimization of large-ring cyclodextrin production from starch by amylomaltase from Corynebacterium glutamicum and effect of organic solvent on product size (2016), J. Appl. Microbiol., 120, 912-920.
[Tumhom 2018] Tumhom, S.; Krusong, K.; Kidokoro, S.I.; Katoh, E.; Pongsawasdi, P. Significance of H461 at subsite +1 in substrate binding and transglucosylation activity of amylomaltase from Corynebacterium glutamicum (2018), Arch. Biochem. Biophys., 652, 3-8 .
[Nimpiboon 2016b] Nimpiboon, P.; Krusong, K.; Kaulpiboon, J.; Kidokoro, S.; Pongsawasdi, P. Roles of N287 in catalysis and product formation of amylomaltase from Corynebacterium glutamicum (2016), Biochem. Biophys. Res. Commun., 478, 759-764 .
[Tumhom 2017] Tumhom, S.; Krusong, K.; Pongsawasdi, P. Y418 in 410s loop is required for high transglucosylation activity and large-ring cyclodextrin production of amylomaltase from Corynebacterium glutamicum (2017), Biochem. Biophys. Res. Commun., 488, 516-521 .
[Joo 2016] Joo, S.; Kim, S.; Seo, H.; Kim, K.J. Crystal structure of amylomaltase from Corynebacterium glutamicum (2016), J. Agric. Food Chem., 64, 5662-5670 .
[Suriyakul Na Ayudhaya 2016] Suriyakul Na Ayudhaya, P.; Pongsawasdi, P.; Laohasongkram, K.; Chaiwanichsiri, S. Properties of cassava starch modified by amylomaltase from Corynebacterium glutamicum (2016), J. Food Sci., 81, C1363-C1369 .
[Marecek 2021] Marecek, F.; Mller, M.S.; Svensson, B.; Janecek, S. A putative novel starch-binding domain revealed by in silico analysis of the N-terminal domain in bacterial amylomaltases from the family GH77 (2021), 3 Biotech, 11, 229.
[Leoni 2021] Leoni, C.; Gattulli, B.A.R.; Pesole, G.; Ceci, L.R.; Volpicella, M. Amylomaltases in extremophilic microorganisms (2021), Biomolecules, 11, 1335.
[Ngawiset 2023] Ngawiset, S.; Ismail, A.; Murakami, S.; Pongsawasdi, P.; Rungrotmongkol, T.; Krusong, K. Identification of crucial amino acid residues involved in large ring cyclodextrin synthesis by amylomaltase from Corynebacterium glutamicum (2023), Comput. Struct. Biotechnol. J., 21, 899-909.
[Krusong 2022] Krusong, K.; Ismail, A.; Wangpaiboon, K.; Pongsawasdi, P. Production of large-ring cyclodextrins by amylomaltases (2022), Molecules, 27, 1446.